Complex: Vam3p/Vam7 vacuolar tSNARE complex
Organism: Saccharomyces cerevisiae S288C
Source: CYC2008 curated catalogue

Subunits:
- VAM3
- VAM7

Method: Affinity Capture-Western
References: PMID 9710615